Organism: Homo sapiens
Source: CollecTRI2
Regulator class: DNA-binding transcription factor
Content: signed links from curated resources and from text mining of abstracts (ExTRI2); counts in brackets are statements of an increase or a decrease

Activated targets (3):
- TWIST1 (twist family bHLH transcription factor 1): ExTRI2 (2 up, 0 down); PMID 28368406
- PCNA (proliferating cell nuclear antigen): ExTRI2, NTNU Curated (3 up, 0 down); PMID 15899793
- VEGFA (vascular endothelial growth factor A): ExTRI2; PMID 30154425

Repressed targets (2):
- CXXC4 (CXXC finger protein 4): ExTRI2 (0 up, 2 down); PMID 34076982
- PPP1CC (protein phosphatase 1 catalytic subunit gamma): ExTRI2; PMID 15226296

Targets with no sign in the literature, given a positive sign by the database's default rules (1):
- BCL2L11 (BCL2 like 11): ExTRI2; PMID 31934723

Regulator: SPZ1 (spermatogenic leucine zipper 1)
